Caption: The insulin-like growth factor-1-phosphotidylinositol-3-kinase-protein kinase-B serine/threonine kinase-forkhead box-O pathway. (a) Increased insulin-like growth factor-1 (IGF-1) activates phosphotidylinositol-3-kinase (PI3K), leading to phosphorylation of protein kinase-B serine/threonine kinase (Akt) and forkhead box-O (Foxo). Phosphorylated Foxo is sequestered within the cytoplasm and prevents its nuclear translocation and atrogin-1 (muscle atrophy F-box (MAFbox)) activation. Phosphorylated Akt also activates mammalian target of rapamycin (mTOR) and p70Sk, resulting in increased protein synthesis. (b) Suppression of IGF-1 with controlled mechanical ventilation-induced diaphragm muscle inactivity deactivates Akt, leading to nuclear translocation of Foxo, which then activates atrogin-1 and other atrogenes resulting in increased proteolysis. Reprinted from Cell, 117, Sandri M, Sandri C, Gilbert A, Skurk C, Calabria E, Picard A, Walsh K, Schiaffino S, Lecker SH, Goldberg AL, Foxo Transcription Factors Induce the Atrophy-Related Ubiquitin Ligase Atrogin-1 and Cause Skeletal Muscle Atrophy, 14 Pages, Copyright (2004), with permission from Elsevier [].
Paper: Bench-to-bedside review: Diaphragm muscle function in disuse and acute high-dose corticosteroid treatment. Catherine SH Sassoon, et al. Crit Care. 2009;13(5):221-221. PMC2784339, F3
Pathway figure: Insulin-like growth factor-1-phosphotidylinositol-3-kinase-protein kinase-B serine/threonine kinase-forkhead box-O pathway
